Pathway figure: iTRAQ overview and workflow
Paper: iTRAQ Quantitative Proteomic Profiling and MALDI-MSI of Colon Cancer Spheroids Treated with Combination Chemotherapies in a 3D Printed Fluidic Device. Gabriel J. LaBonia, et al. Anal Chem. ;90(2):1423-1430. PMC5820028, F2

Caption: iTRAQ overview and workflow. Four labels from an iTRAQ 8-plex reagent kit were used to conduct our experiments in biological duplicate. Each experiment of four labels was combined and fractionated using strong cation exchange. Samples were then analyzed using a Q-Exactive mass spectrometer and searched using MaxQuant software. Statistical testing and pathway analysis was then performed on the identified proteins.
